Pathway figure: Dysregulation of the cGAS-STING Pathway in Monogenic Autoinflammation and Lupus
Paper: Dysregulation of the cGAS-STING Pathway in Monogenic Autoinflammation and Lupus. Holly Wobma, et al. Front Immunol. 2022;13:905109. PMC9186411, F1
Automatic matches of the figure's words to Homo sapiens gene names (unchecked): SLC19A1, CGAS, NLRP3

Caption: Overview of the cGAS-STING pathway and its regulation. (1) cGAS is activated upon binding to dsDNA to synthesize cGAMP from ATP and GTP. Some cGAMP is lost to intercellular spread via gap junctions or degradation by phosphodiesterases (PDE), but the remainder can bind to STING. (2) cGAMP-bound STING trafficks from the ER to the Golgi apparatus through COPII and becomes activated en route. (3) Activated STING recruits TBK1 and IKK to upregulate transcription of Type I interferons and NF-κB. (4) STING signaling is terminated when it is either degraded in the autolysosome or recycled back to the ER via COPI. (Inset) Extracellular cGAMP can trigger STING activation after import by the SLC19A1 transporter or by direct binding to pm-STING. Numbers also refer to stages described in text. pm, plasma membrane; ER, endoplasmic reticulum. Created with BioRender.com.
